A drug

## Properties
* Formula: (C5H7O3)2. 2H2O. Ca
* Exact mass: 306.0628
* Mol weight: 306.32

## Efficacy
* Supplement (calcium)

This drug is Calcium levulinate (USP).
KEGG drug D03298
Also called: Calcium levulinate dihydrate

## Cross-references
* CAS: 5743-49-7
* PubChem: 17397449
* LigandBox: D03298
* NIKKAJI: J139.165H
